Organism: Staphylococcus aureus (strain N315)

Member: NAD-independent protein lysine deacetylase, gene acuC (SA1556), UniProt P64376, EC 3.5.1.-
  N(6)-acetyl-L-lysyl-[protein] + H2O = L-lysyl-[protein] + acetate [RHEA:58108]

Pathway: acetoin degradation (ketone degradation) in Staphylococcus aureus (strain N315).
